SALL1
Organism: Homo sapiens
Identifier: Q9NSC2
Protein name: Sal-like protein 1

Regulation collected from pathway and interaction resources:
1. Signalling regulators without a cited paper, each activates SALL1: SIX1 [Wang]
2. SALL4 (Sal-like protein 4) represses transcription of SALL1 [GEREDB, SIGNOR; PMID 19440552, 20505821]
3. Binding partners, no direction known: CTNNB1 [CancerCellMap, HPRD; PMID 15158448]; EPS8 [Cui2007, Wang]; HDAC1 [HINT, HPRD; PMID 33961781, 35271311, 11836251]; TERF1 [HPRD, Lit-BM-17; PMID 11751684]; UBE2I [HPRD, Lit-BM-17, SPIKE; PMID 12200128, 16713569]

Intercellular roles and location: intracellular